MNXR204357: reaction in the MetaNetX namespace

Reaction: (S)-carnitine (MNXM1105736) + (S)-3-Hydroxyhexadecanoyl-CoA (MNXM1364271) = 4 H(+) (MNXM1) + CoA (MNXM727276) + 3-hydroxyhexadecanoylcarnitine (MNXM727450)
Mass and charge balanced.
Compounds:
- (S)-carnitine (MNXM1105736; chebi:11060), C7H15NO3, charge 0, SMILES C[N+](C)(C)C[C@@H](O)CC(=O)[O-]
- (S)-3-Hydroxyhexadecanoyl-CoA (MNXM1364271; hmdb:HMDB0003932), C37H66N7O18P3S, charge 0, SMILES CCCCCCCCCCCCC[C@H](O)CC(=O)SCCNC(=O)CCNC(=O)C(O)C(C)(C)COP(=O)(O)OP(=O)(O)OC[C@H]1O[C@@H](N2C=NC3=C2N=CN=C3N)[C@H](O)[C@@H]1OP(=O)(O)O
- H(+) (MNXM1; mnx:PROTON), H, charge 1, SMILES [H+]
- CoA (MNXM727276; chebi:57287), C21H32N7O16P3S, charge -4, SMILES CC(C)(COP(=O)([O-])OP(=O)([O-])OC[C@H]1O[C@@H](N2C=NC3=C2N=CN=C3N)[C@H](O)[C@@H]1OP(=O)([O-])[O-])[C@@H](O)C(=O)NCCC(=O)NCCS
- 3-hydroxyhexadecanoylcarnitine (MNXM727450; biggM:3hexdcrn), C23H45NO5, charge 0, SMILES CCCCCCCCCCCCCC(O)CC(=O)O[C@@H](CCC(=O)[O-])[N+](C)(C)C

The same reaction in each source database:
- VMH C16OHc: L-Carnitine + 3-hydroxyhexadecanoylcoa => Coenzyme A + 3-hydroxyhexadecanoylcarnitine
